Anti-Inflammatory Agents
Mus musculus, Comparative Toxicogenomics Database, MeSH D000893

Interactions in context:
- Anti-Inflammatory Agents inhibits the reaction [Lipopolysaccharides results in increased expression of IL1B mRNA] (PMID 24304388)
- Anti-Inflammatory Agents inhibits the reaction [Lipopolysaccharides results in increased expression of IL6 mRNA] (PMID 24304388)
- Anti-Inflammatory Agents inhibits the reaction [Lipopolysaccharides results in increased expression of NOS2 mRNA] (PMID 24304388)
- Anti-Inflammatory Agents inhibits the reaction [Lipopolysaccharides results in increased expression of NOS2 protein] (PMID 24304388)
- Anti-Inflammatory Agents inhibits the reaction [Tetradecanoylphorbol Acetate results in increased expression of NOS2 mRNA] (PMID 24304388)
- Anti-Inflammatory Agents inhibits the reaction [Tetradecanoylphorbol Acetate results in increased expression of NOS2 protein] (PMID 24304388)
- Anti-Inflammatory Agents inhibits the reaction [Lipopolysaccharides results in increased expression of PTGS2 mRNA] (PMID 24304388)
- Anti-Inflammatory Agents inhibits the reaction [Lipopolysaccharides results in increased expression of PTGS2 protein] (PMID 24304388)
- Anti-Inflammatory Agents inhibits the reaction [Tetradecanoylphorbol Acetate results in increased expression of PTGS2 mRNA] (PMID 24304388)
- Anti-Inflammatory Agents inhibits the reaction [Tetradecanoylphorbol Acetate results in increased expression of PTGS2 protein] (PMID 24304388)
- Anti-Inflammatory Agents inhibits the reaction [Lipopolysaccharides results in increased expression of TNF mRNA] (PMID 24304388)
